Candidate Caenorhabditis elegans genes, from OCR of the figure and alias matching: daf-2, pdk-1, age-1, akt-1, akt-2, daf-16, aak-2, tatn-1, crh-1
Candidate Homo sapiens genes, from OCR of the figure and alias matching: PDK1, AKT1, AKT2

Caption: Shown is the daf-2/IGFR signaling pathway and eak genes from with the addition, shown in blue, of the effects of tyrosine identified in this work and the control of TATN-1 expression by daf-2/IGFR signaling and by dietary and environmental cues as demonstrated in . In summary, worms sense the available diet and environmental temperature and these factors both contribute to the dauer decision and the regulation of TATN-1 protein levels. Conditions which promote the dauer decision also tend to reduce the expression of TATN-1. The reductions in TATN-1 expression lead to reduced removal of tyrosine through degradation and increase free tyrosine levels in the animal. These increases in tyrosine activate aak-2/AMPK and disrupt the effects of normal daf-2/IGFR signaling through positive effects on daf-16/FOXO and perhaps inhibitory effects on crh-1/CREB. The effects of tyrosine are particularly pronounced when the daf-2/IGFR pathway is compromised, such as through mutations in the daf-2/IGFR gene or the eak genes which lie in a parallel pathway. This may be due to further reductions in TATN-1 expression or reductions in inhibitory regulators of daf-16/FOXO activity.
Paper: TATN-1 Mutations Reveal a Novel Role for Tyrosine as a Metabolic Signal That Influences Developmental Decisions and Longevity in Caenorhabditis elegans . Annabel A. Ferguson, et al. PLoS Genet. 2013 Dec;9(12):e1004020. PMC3868569, F10
Pathway figure: TATN-1 Mutations Reveal a Novel Role for Tyrosine as a Metabolic Signal That Influences Developmental Decisions and Longevity in Caenorhabditis elegans
